Analysis of different glycolytic fluxes in a production strain
Assessing glycolytic flux alterations resulting from genetic perturbations in E. coli using a biosensor. Christina E. Lehning, et al. Metab Eng. 2017 Jul;42:194-202. PMC5555440, F3

Analysis of different glycolytic fluxes in a production strain. (A) Schematic overview of increased flux during mevalonate production and the Cra-dependent response. During mevalonate production, a higher flux through glycolysis is expected, resulting in higher FBP concentrations, lower Cra activity and, consequently, lower GFP/RFP values. Abbreviations: G6P: glucose-6-phosphate, FBP: fructose-1,6-bisphosphate, TCA: citric acid cycle, Mev: mevalonate (B) The GFP per RFP ratios obtained by flow cytometry in the absence (pZA41) and presence of the mevalonate pathway (pMevT). The cells were grown in M9 medium containing 5 g/l glucose. The wild-type (gray) and ∆cra strains (blue) were compared (n=3).
